# CD14 molecule
Class: protein
Family: CD molecules
Genes: human CD14

Ligands:
atibuclimab (antibody, binding, selective; human; PMID 11717588, 15190957)